Smith2011_HumanHeartMitochondrian_MetabolicModel (BioModels MODEL1106160000): genome-scale metabolic model of Homo sapiens
Publication: PMID 21714867
This model is from the article:
A metabolic model of the mitochondrion and its use in modelling diseases of the tricarboxylic acid cycle.
Smith AC, Robinson AJ. BMC Syst Biol. 2011 Jun 29;5(1):102. 21714867 ,
BACKGROUND:Mitochondria are a vital component of eukaryotic cells and their dysfunction is implicated in a large number of metabolic, degenerative and age-related human diseases. The mechanism or these disorders can be difficult to elucidate due to the inherent complexity of mitochondrial metabolism. To understand how mitochondrial metabolic dysfunction contributes to these diseases, a metabolic model of a human heart mitochondrion was created. RESULTS:
A new model of mitochondrial metabolism was built on the principle of metabolite availability using MitoMiner, a mitochondrial proteomics database, to evaluate the subcellular localisation of reactions that have evidence for mitochondrial localisation. Extensive curation and manual refinement was used to create a model called iAS253, containing 253 reactions, 245 metabolites and 89 transport steps across the inner mitochondrial membrane. To demonstrate the predictive abilities of the model, flux balance analysis was used to calculate metabolite fluxes under normal conditions and to simulate three metabolic disorders that affect the TCA cycle: fumarase deficiency, succinate dehydrogenase deficiency and alpha-ketoglutarate dehydrogenase deficiency. CONCLUSION:
The results of simulations using the new model corresponded closely with phenotypic data under normal conditions and provided insight into the complicated and unintuitive phenotypes of the three disorders, including the effect of interventions that may be of therapeutic benefit, such as low glucose diets or amino acid supplements. The model offers the ability to investigate other mitochondrial disorders and can provide the framework for the integration of experimental data in future studies.
This metabolic network is a stocihiometric model of a human heart mitochondrion. Identifiers are KEGG Ids.

The model has 421 reactions, 399 metabolites and 0 genes. Metabolites by compartment: mitochondrion 228, cytosol 171.

Subsystems (reactions, genes):
- Reactions with no subsystem: 323, 0
- Transport reactions: 98, 0

Biomass reaction BioMass1 BioMass - AminoAcids: C00041MM L-Alanine + C00152MM L-Asparagine + C00049MM L-Aspartate + C00097MM L-Cysteine + C00025MM L-Glutamate + C00064MM L-Glutamine + C00037MM Glycine + C00148MM L-Proline + C00065MM L-Serine + C00082MM L-Tyrosine + C00062MM L-Arginine + C00407MM L-Isoleucine + C00135MM L-Histidine + C00123MM L-Leucine + C00047MM L-Lysine + C00073MM L-Methionine + C00079MM L-Phenylalanine + C00188MM L-Threonine + C00078MM L-Tryptophan + C00183MM L-Valine => C00000MM Biomass